MNXR187609: reaction in the MetaNetX namespace

Reaction: 5'-deoxyadenosine + N6-(3-methylbut-2-en-1-yl)-2-thioadenosine37 in tRNA + L-methionine + Acceptor + an unsulfurated [sulfur carrier] = S-adenosyl-L-methionine + a sulfurated [sulfur carrier] + a reduced two electron carrier + N-6-isopentyl adenosine-37 tRNA
Not balanced or not checked.
Compounds:
- 5'-deoxyadenosine (MNXM1103313; chebi:17319), C10H13N5O3, charge 0, SMILES C[C@H]1O[C@@H](N2C=NC3=C2N=CN=C3N)[C@H](O)[C@@H]1O
- N6-(3-methylbut-2-en-1-yl)-2-thioadenosine37 in tRNA (MNXM164158; metacycM:CPD-15360), C15H19N5O10P2S*2, charge -2, SMILES [*]OP(=O)([O-])OC[C@H]1O[C@@H](N2C=NC3=C(NCC=C(C)C)N=C(S)N=C32)[C@H](O)[C@@H]1OP(=O)([O-])O[*]
- L-methionine (MNXM738804; chebi:57844), C5H11NO2S, charge 0, SMILES CSCC[C@H]([NH3+])C(=O)[O-]
- Acceptor (MNXM8975; keggC:C00028)
- an unsulfurated [sulfur carrier] (MNXM96151; metacycM:Unsulfurated-Sulfur-Acceptors), H4*, charge 0, SMILES [H][*]([H])([H])[H]
- S-adenosyl-L-methionine (MNXM1363767; chebi:59789), C15H23N6O5S, charge 1, SMILES C[S+](CC[C@H]([NH3+])C(=O)[O-])C[C@H]1O[C@@H](N2C=NC3=C2N=CN=C3N)[C@H](O)[C@@H]1O
- a sulfurated [sulfur carrier] (MNXM162398; metacycM:Sulfurated-Sulfur-Acceptors), H4S*, charge 0, SMILES [H]S[*]([H])([H])[H]
- a reduced two electron carrier (MNXM36; metacycM:Donor-H2), H4*, charge 0, SMILES [H][*]([H])([H])[H]
- N-6-isopentyl adenosine-37 tRNA (MNXM577147; seedM:cpd27554), C15H19N5O10P2*2, charge -2, SMILES [*]OP(=O)([O-])OC[C@H]1O[C@@H](N2C=NC3=C(NCC=C(C)C)N=CN=C32)[C@H](O)[C@@H]1OP(=O)([O-])O[*]

The same reaction in each source database:
- ModelSEED rxn47743: S-Adenosyl-L-methionine + Donor-H2 + N-6-isopentyl adenosine-37 tRNA + Sulfurated-Sulfur-Acceptors = L-Methionine + H+ + 5'-Deoxyadenosine + Acceptor + Unsulfurated-Sulfur-Acceptors + 2-sulfanyl-N6-dimethylallyladenosine37 in tRNA
